Organism: Haemophilus influenzae (strain PittGG)

Sub-pathway: GMP from XMP (L-Gln route)
Step 1 of 1: GMP synthase [glutamine-hydrolyzing], gene guaA (CGSHiGG_03740), UniProt A5UG27, EC 6.3.5.2
  XMP + L-glutamine + ATP + H2O = GMP + L-glutamate + AMP + diphosphate + 2 H(+) [RHEA:11680]
  Function: Catalyzes the synthesis of GMP from XMP.
  Evidence for the pathway: by sequence model

Pathway: GMP biosynthesis (purine metabolism) in Haemophilus influenzae (strain PittGG).
